NRS1 is a txn coactivator regulating genes involved in G1/S phase during N-starvation
GO-CAM causal activity model. Organism: Saccharomyces cerevisiae S288C.
Gene products: CLN2, CPX-946, HCM1, NRS1, PCL1, RNR1

Activities:
1. promoter-specific chromatin binding, enabled by NRS1 [PMID 35239649]
   input: PCL1 [PMID 35239649]; CLN2 [PMID 35239649]
   occurs in: chromatin [PMID 35239649]
   part of: positive regulation of transcription by RNA polymerase II (part of cellular response to nitrogen starvation; input CLN2; input PCL1; input RNR1; input HCM1) [PMID 35239649]
2. protein-containing complex binding, enabled by NRS1 [PMID 35239649]
   input: CPX-946 [PMID 35239649]
3. transcription coactivator activity, enabled by NRS1 [PMID 35239649]
   part of: positive regulation of transcription by RNA polymerase II (part of cellular response to nitrogen starvation; input CLN2; input PCL1; input RNR1; input HCM1) [PMID 35239649]